MNXR102687: PI34P5K 16 0 18 1

Reaction: Pail345p hs 16 0 18 1 + ADP = Pail34p hs 16 0 18 1 + ATP
Not balanced or not checked.
Compounds:
- Pail345p hs 16 0 18 1 (MNXM147546; biggM:pail345p_hs_16_0_18_1)
- ADP (MNXM40333; chebi:456216), C10H12N5O10P2, charge -3, SMILES NC1=NC=NC2=C1N=CN2[C@@H]1O[C@H](COP(=O)([O-])OP(=O)([O-])[O-])[C@@H](O)[C@H]1O
- Pail34p hs 16 0 18 1 (MNXM148395; biggM:pail34p_hs_16_0_18_1)
- ATP (MNXM3; chebi:30616), C10H12N5O13P3, charge -4, SMILES NC1=NC=NC2=C1N=CN2[C@@H]1O[C@H](COP(=O)([O-])OP(=O)([O-])OP(=O)([O-])[O-])[C@@H](O)[C@H]1O

The same reaction in each source database:
- BiGG PI34P5K_16_0_18_1 (PI34P5K 16 0 18 1): ADP C10H12N5O10P2 + H+ + Pail345p hs 16 0 18 1[c] = ATP C10H12N5O13P3 + Pail34p hs 16 0 18 1[c]
